Relations of Homo sapiens GPR55 in Comparative Toxicogenomics Database, through Pathway Commons
Pathway Commons computed the links between genes from records about chemicals. Many just mean that two genes share a chemical or a treatment in the cited papers.

GPR55 changes the state of GNA13 [PMID 17876302].
GPR55 is affected by 2-palmitoylglycerol [PMID 37199045]; AKB48 [PMID 27429655]; AM-251 [PMID 27423937]; Aflatoxin B2 alpha [PMID 30157460]; Delta(9)-tetrahydrocannabinol [PMID 27429655]; L-ascorbic acid [PMID 28285367]; Vincristine [PMID 23649840]; aristolochic acid A [PMID 33212167]; benzo[a]pyrene [PMID 27901495, 30453624]; bisphenol A [PMID 31601247]; fonofos [PMID 22847954]; formaldehyde [PMID 23649840]; hydrogen peroxide [PMID 28285367]; hydroquinone O-beta-D-glucopyranoside [PMID 17103032]; indoles [PMID 27429655]; lipopolysaccharide [PMID 35608548]; lysophosphatidyl-1D-myo-inositol; methotrexate [PMID 24449571]; nitrogen dioxide [PMID 27448387]; parathion [PMID 22847954]; perfluorooctanoic acid [PMID 36326898]; rimonabant; terbufos [PMID 22847954].